globo-series glycosphingolipids biosynthesis (MetaCyc pathway; reactions matched in BKMS-react)

- lactosylceramide 4-alpha-galactosyltransferase (EC 2.4.1.228) [Homo sapiens A4GALT; Mus musculus A4galt]: UDP-alpha-D-galactose + beta-D-galactosyl-(1->4)-beta-D-glucosyl-(1<->1)-ceramide = UDP + alpha-D-galactosyl-(1->4)-beta-D-galactosyl-(1->4)-beta-D-glucosyl-(1<->1)-ceramide
   note: natural substrates, generic
   ids: KEGG R03486,R05960; MetaCyc 2.4.1.228-RXN; BRENDA BR44202
- glucosylceramide beta-1,4-galactosyltransferase (EC 2.4.1.274) [Homo sapiens B4GALT5, B4GALT6; Mus musculus B4galt5, B4galt6]: UDP-alpha-D-galactose + beta-D-glucosyl-(1<->1)-ceramide = UDP + beta-D-galactosyl-(1->4)-beta-D-glucosyl-(1<->1)-ceramide
   note: natural substrates, generic
   ids: KEGG R03354,R06276; MetaCyc RXN-12119; BRENDA BR49761
- ceramide glucosyltransferase (EC 2.4.1.80) [Homo sapiens UGCG; Mus musculus Ugcg]: UDP-alpha-D-glucose + an N-acylsphingosine = UDP + a beta-D-glucosyl-N-acylsphingosine
   note: natural substrates, generic
   ids: KEGG R01497,R06275; MetaCyc CERAMIDE-GLUCOSYLTRANSFERASE-RXN,RXN-18272; BRENDA BR44252,BS378013
- globotriaosylceramide 3-beta-N-acetylgalactosaminyltransferase (EC 2.4.1.79) [Homo sapiens B3GALNT1; Mus musculus B3galnt1]: UDP-N-acetyl-D-galactosamine + globotriosylceramide = UDP + globotetraosylceramide
   note: natural substrates, generic
   ids: KEGG R05631,R05962; MetaCyc 2.4.1.79-RXN; BRENDA BS322088,BS322958
- globoside alpha-N-acetylgalactosaminyltransferase (EC 2.4.1.88) [Mus musculus Gbgt1]: UDP-N-acetyl-D-galactosamine + Globoside <=> UDP + N-Acetyl-D-galactosaminyl-N-Acetyl-D-galactosaminyl-1,3-D-galactosyl-1,4-D-galactosyl-1,4-D-glucosylceramide
   note: natural substrates, generic
   ids: KEGG R04182,R05965; MetaCyc 2.4.1.88-RXN; BRENDA BS452152
-  (EC 2.4.1): UDP-D-galactose + Globoside <=> UDP + Galactosylgloboside
   note: natural substrates, generic
   ids: KEGG R05964; MetaCyc RXN-18298
- beta-D-galactosyl-(1->3)-N-acetyl-beta-D-galactosaminide alpha-2,3-sialyltransferase (EC 2.4.3.2) [Homo sapiens ST3GAL1, ST3GAL2, ST3GAL4; Mus musculus St3gal1, St3gal2, St3gal4]; beta-galactoside alpha-2,3-sialyltransferase (EC 2.4.3.4) [Homo sapiens ST3GAL1, ST3GAL2, ST3GAL4; Mus musculus St3gal1, St3gal2, St3gal4]: CMP-N-acetylneuraminate + Galactosylgloboside <=> CMP + Monosialylgalactosylgloboside
   note: natural substrates
   ids: KEGG R05967; MetaCyc RXN-18299
-  (EC 2.4.1); type 1 galactoside alpha-(1,2)-fucosyltransferase (EC 2.4.1.69) [Homo sapiens FUT1, FUT2; Mus musculus Fut1, Fut2]: GDP-L-fucose + Galactosylgloboside <=> GDP + Globo-H
   note: natural substrates
   ids: KEGG R05968; MetaCyc RXN-18300
Gene names in square brackets are Swiss-Prot proteins with that EC number.